Recon3D flux-consistent model: Heme degradation
Organism: Homo sapiens
4 reactions and 5 genes.

1. Heme Oxygenase 1 (HOXG), EC 1.14.99.3
   3 Oxygen + 5 H+ + 3 NADPH + Protoheme → 3 H2O + 3 NADP+ + Biliverdin + Carbon Monoxide + Iron (Fe2+)  (cytosol)
   Genes: HMOX1 or HMOX2
   Evidence: PMID 16356137
   Note: TDV (4/28/2004) There are conflicting data on how many moles of NADPH consumed per mole of Biliverdine (Tenhunen 1969, Ryter, 2000). Heme oxygenase is a well known enzyme

2. NAD (P)H Biliverdin Reductase (BILIRED), EC 1.3.1.24
   H+ + NADPH + Biliverdin → NADP+ + Bilirubin  (cytosol)
   Genes: BLVRB or BLVRA
   Evidence: PMID 12456881, 7656592, 8117274

3. UDP-Glucuronosyltransferase 1-10 Precursor, Cytosol (UGT1A10c)
   Bilirubin + Uridine-5'-Diphosphate-Glucuronate ⇌ Uridine Diphosphate + Mono(Glucosyluronic Acid)Bilirubin  (cytosol)
   Evidence: PMID 21749716
   Note: taken from RBC model

4. Bilirubin Di-Glucuronide Production (BIDGLCURr)
   Mono(Glucosyluronic Acid)Bilirubin + Uridine-5'-Diphosphate-Glucuronate → Bis(Beta-Glucosyluronate)Bilirubin + Uridine Diphosphate  (endoplasmic reticulum)
   Genes: UGT1A8
   Evidence: PMID 6806320, 19880533
   Note: production of bilirubin-di-glucuronide in the enterocyte. It is then released into the lumen.